Relations of Homo sapiens TP53TG3B in Comparative Toxicogenomics Database, through Pathway Commons

TP53TG3B is affected by 2-palmitoylglycerol [PMID 37199045]; aflatoxin B1 [PMID 27153756]; valproic acid [PMID 29154799].